One subsystem of Canto-Encalada2022-FBA of simultaneous degradation of ammonia and pollutants (BioModels BIOMD0000001061), a genome-scale metabolic model of Nitrosomonas europaea: 10 reactions and 10 genes.
The model assigns no subsystems; reactions are grouped by the KEGG pathway of their KEGG reaction, so a group may be only a fragment of its pathway.

- GDP + H+ + D-Mannose 1-phosphate => GDP-D-mannose + Phosphate in the cytosol. Mannose-1-phosphate guanylyltransferase (GDP) (EC 2.7.7.22), encoded by ALW85_RS11755. Rhea 12905, 12906; KEGG R00883; MetaNetX MNXR101376.
- D-Glucosamine 1-phosphate <=> D-Glucosamine 6-phosphate in the cytosol. Phosphoglucosamine mutase (EC 5.4.2.10), encoded by ALW85_RS02800. Rhea 23424, 23425; KEGG R02060; MetaNetX MNXR102526.
- UDP-N-acetyl-D-glucosamine <=> UDP-N-acetyl-D-mannosamine in the cytosol. UDP-N-acetylglucosamine 2-epimerase (EC 5.1.3.14), encoded by ALW85_RS02565 or ALW85_RS11750. Rhea 17213, 17214; KEGG R00420; MetaNetX MNXR141025.
- H2O + UDP-N-acetyl-D-glucosamine <=> N-Acetyl-D-mannosamine + H+ + UDP in the cytosol. UDP-N-acetyl-D-glucosamine 2-epimerase (Hydrolysis) (EC 3.2.1.183, 5.1.3.14, 5.1.3.7), encoded by ALW85_RS02565 or ALW85_RS11750. Rhea 30683, 30684; KEGG R00414; MetaNetX MNXR105025.
- Phosphoenolpyruvate + UDP-N-acetyl-D-glucosamine => Phosphate + UDP-N-acetyl-3-O-(1-carboxyvinyl)-D-glucosamine in the cytosol. UDP-N-acetylglucosamine 1-carboxyvinyltransferase (EC 2.5.1.7), encoded by ALW85_RS09650. Rhea 18681, 18682; KEGG R00660; MetaNetX MNXR105032.
- H+ + NADPH + UDP-N-acetyl-3-O-(1-carboxyvinyl)-D-glucosamine => NADP+ + UDP-N-acetylmuramate in the cytosol. UDP-N-acetylenolpyruvoylglucosamine reductase (EC 1.3.1.98), encoded by ALW85_RS05180. Rhea 12248, 12249; KEGG R03192; MetaNetX MNXR141027.
- UDPglucose <=> UDPgalactose in the cytosol. UDPglucose 4-epimerase (EC 5.1.3.2), encoded by ALW85_RS02645 and ALW85_RS03550. Rhea 22168, 22169; KEGG R00291; MetaNetX MNXR143428.
- H2O + 2 NAD+ + UDPglucose => 3 H+ + 2 NADH + UDP-D-glucuronate in the cytosol. UDPglucose 6-dehydrogenase (EC 1.1.1.22), encoded by ALW85_RS07015. Rhea 23596, 23597; KEGG R00286; MetaNetX MNXR141783.
- ATP + D-Glucose 1-phosphate + H+ => Diphosphate + ADPglucose in the cytosol. Glucose-1-phosphate adenylyltransferase (EC 2.7.7.27), encoded by ALW85_RS10575. Rhea 12120, 12121; KEGG R00948; MetaNetX MNXR100243.
- D-Mannose 6-phosphate <=> D-Fructose 6-phosphate in the cytosol. Mannose-6-phosphate isomerase (EC 5.3.1.8), encoded by ALW85_RS11755. KEGG R01819; MetaNetX MNXR101382.

Genes: ALW85_RS11755, ALW85_RS02800, ALW85_RS02565, ALW85_RS11750, ALW85_RS09650, ALW85_RS05180, ALW85_RS02645, ALW85_RS03550, ALW85_RS07015, ALW85_RS10575

Subsystem: Amino sugar and nucleotide sugar metabolism